Automatic matches of the figure's words to Homo sapiens gene names (unchecked): ZBTB22, GNB3, PITX2, GNB5, GNB4, GNB1, GNB2

Caption: A model on sugar sensing and signaling from extra- to intra-cellular compartments mediated by cell wall invertase, its inhibitor and G-proteins. Glucose generated by interaction between invertase and its inhibitor in apoplasm may be sensed by AtRGS1. The GTP-bound active form of Gα can transmit glucose signal into the cytoplasm via direct interaction with AtRGS1 and THF1, and induce sugar responses. The active form of Gα can also regulate chloroplast development and photosynthesis in a THF1-independent pathway via controlling nuclear gene expression. A Golgi-localized hexose transporter (SGB1) has been genetically identified to mediate Gβγ signaling. CW; cell wall. PM; plasma membrane. N; nucleus.
Paper: Capping invertase activity by its inhibitor. Yong-Ling Ruan, et al. Plant Signal Behav. 2009 Oct;4(10):983-985. PMC2801368, F1
Pathway figure: A model on sugar sensing and signaling from extra- to intra-cellular compartments mediated by cell wall invertase, its inhibitor and G-proteins
